Relations of Homo sapiens TSHR in NCI Pathway Interaction Database, through Pathway Commons
The pairs below are inferred automatically from reactions and complexes. Any citations are for those, not for the pair itself.

TSHR changes the state of ARF6 [PMID 9417041, 10480924, 11226253, 11532961, 12447393, 12920129 and 6 more].